Organism: Homo sapiens
Type: enzyme
Location: Secreted
General function: Involved in serine-type endopeptidase inhibitor activity
Specific function: This inhibitor acts as 'bait' for tissue plasminogen activator, urokinase, and protein C. Its rapid interaction with TPA may function as a major control point in the regulation of fibrinolysis
Domains: Serpin (PF00079)

## Associated metabolites
Simvastatin; Atorvastatin

## Gene Ontology
Function: enzyme inhibitor activity; enzyme regulator activity; endopeptidase inhibitor activity; serine-type endopeptidase inhibitor activity; peptidase inhibitor activity

## References
PMID 15489334, PMID 12853948, PMID 10391209, PMID 2430793, PMID 2820474, PMID 3097076, PMID 2612914, PMID 3262512, PMID 3132455, PMID 3092219, PMID 3025016, PMID 3026837, PMID 7522053, PMID 11384978, PMID 1731226, PMID 7552714, PMID 9634700, PMID 10368279, PMID 10731421, PMID 9194591

Protein: Plasminogen activator inhibitor 1 (gene SERPINE1, UniProt P05121, HMDBP01864, locus 7q21.3-q22); also called Endothelial plasminogen activator inhibitor, PAI, PAI-1, Serpin E1